Organism: Homo sapiens
Source: CORUM
Cell line: HEK293 cells
Purification: coimmunoprecipitation; gst pull down
Reference: PMID 20424170

Subunits (2):
- ADRB2 (adrenoceptor beta 2): Beta-2 adrenergic receptor
- RAB8A (RAB8A, member RAS oncogene family): Ras-related protein Rab-8A

Complex: ADRB2-RAB8A complex
Rab8 GTPase has been demonstrated to modulate vesicular protein transport from the trans-Golgi network (TGN) to the apical/basolateral plasma membrane, in the cell surface targeting of alpha2B-adrenergic receptor and beta2-adrenergic receptor (PMID: 20424170).
Functions: G protein-coupled receptor signaling pathway; adrenergic receptor signaling pathway; protein localization to plasma membrane
